Chorismate biosynthesis in Yersinia enterocolitica serotype O:8 / biotype 1B (strain NCTC 13174 / 8081)

Class: Metabolic intermediate biosynthesis

Sub-pathway: chorismate from D-erythrose 4-phosphate and phosphoenolpyruvate
Step 3 of 7: 3-dehydroquinate dehydratase, gene aroQ (YE3810), UniProt A1JRK0, EC 4.2.1.10
  3-dehydroquinate = 3-dehydroshikimate + H2O [RHEA:21096]
  Function: Catalyzes a trans-dehydration via an enolate intermediate.
  Evidence for the pathway: by sequence model
Step 4 of 7: Shikimate dehydrogenase (NADP(+)), gene aroE (YE3884), UniProt A1JRY4, EC 1.1.1.25
  shikimate + NADP(+) = 3-dehydroshikimate + NADPH + H(+) [RHEA:17737]
  Function: Involved in the biosynthesis of the chorismate, which leads to the biosynthesis of aromatic amino acids. Catalyzes the reversible NADPH linked reduction of 3-dehydroshikimate (DHSA) to yield shikimate (SA).
  Evidence for the pathway: by sequence model
Step 5 of 7: Shikimate kinase 1, gene aroK (YE3975), UniProt A1JSD4, EC 2.7.1.71
  shikimate + ATP = 3-phosphoshikimate + ADP + H(+) [RHEA:13121]
  Cofactors: Mg(2+)
  Location: Cytoplasm
  Evidence for the pathway: by sequence model
Step 5 of 7: Shikimate kinase 2, gene aroL (YE3188), UniProt A1JNV2, EC 2.7.1.71
  shikimate + ATP = 3-phosphoshikimate + ADP + H(+) [RHEA:13121]
  Cofactors: Mg(2+)
  Location: Cytoplasm
  Function: Catalyzes the specific phosphorylation of the 3-hydroxyl group of shikimic acid using ATP as a cosubstrate.
  Evidence for the pathway: by sequence model
Step 6 of 7: 3-phosphoshikimate 1-carboxyvinyltransferase, gene aroA (YE1538), UniProt P19688, EC 2.5.1.19
  3-phosphoshikimate + phosphoenolpyruvate => 5-O-(1-carboxyvinyl)-3-phosphoshikimate + phosphate [RHEA:21256]
  Location: Cytoplasm
  Function: Catalyzes the transfer of the enolpyruvyl moiety of phosphoenolpyruvate (PEP) to the 5-hydroxyl of shikimate-3-phosphate (S3P) to produce enolpyruvyl shikimate-3-phosphate and inorganic phosphate.
  Evidence for the pathway: by sequence model
Step 7 of 7: Chorismate synthase, gene aroC (YE1281), UniProt A1JK48, EC 4.2.3.5
  5-O-(1-carboxyvinyl)-3-phosphoshikimate = chorismate + phosphate [RHEA:21020]
  Cofactors: FMNH2
  Evidence for the pathway: by sequence model
